Organism: Homo sapiens
EC: 2.3.1.-, 4.2.1.17, 1.1.1.211
General function: Involved in oxidoreductase activity
Domains: 3HCDH (PF00725), 3HCDH_N (PF02737)

Associated metabolites
Palmityl-CoA; Heptadecanoyl CoA; Stearoyl-CoA; Eicosanoyl-CoA; Acetyl-CoA; Propionyl-CoA; Butyryl-CoA; Pentanoyl-CoA; Heptanoyl-CoA; Octanoyl-CoA; Nonanoyl-CoA; Decanoyl-CoA (n-C10:0CoA); Undecanoyl-CoA; Lauroyl-CoA; Tetracosanoyl-CoA; Crotonoyl-CoA; Glutaconyl-CoA; trans-2-Hexenoyl-CoA; (2E)-Octenoyl-CoA; (2E)-Decenoyl-CoA; (2E)-Tetradecenoyl-CoA; 3Z-dodecenoyl-CoA; (2E)-Dodecenoyl-CoA; Isobutyryl-CoA; 2-Methylhexanoyl-CoA; Isovaleryl-CoA; Pristanoyl-CoA; 2-Methylbutyryl-CoA; Acrylyl-CoA; (2E)-Hexadecenoyl-CoA; trans-Octadec-2-enoyl-CoA; Hexanoyl-CoA

Gene Ontology
Component: mitochondrion; fatty acid beta-oxidation multienzyme complex; macromolecular complex; protein complex; organelle; membrane-bounded organelle; intracellular membrane-bounded organelle
Function: enoyl-coa hydratase activity; coenzyme binding; oxidoreductase activity, acting on ch-oh group of donors; oxidoreductase activity, acting on the ch-oh group of donors, nad or nadp as acceptor; carbon-oxygen lyase activity; hydro-lyase activity; 3-hydroxyacyl-coa dehydrogenase activity; oxidoreductase activity; binding; cofactor binding; lyase activity; catalytic activity
Process: oxidation reduction; fatty acid catabolic process; fatty acid beta-oxidation; fatty acid metabolic process; monocarboxylic acid metabolic process; carboxylic acid metabolic process; oxoacid metabolic process; organic acid metabolic process; cellular metabolic process; metabolic process

Protein: Putative uncharacterized protein HADHA (gene HADHA, UniProt Q53T69, HMDBP11377, locus 2p23)